KLKB1: pathway-derived functional interactions
Reactome functional interaction network. Organism: Homo sapiens.

- KLKB1 acts on [catalysis] F12, MMP1, MMP3.
- KLKB1 is acted on by [activation, same complex, shared input] KNG1.
- KLKB1 is acted on by [catalysis] PRCP.
- KLKB1 is acted on by [expression control] AR, NFKB1, SP3, TP53.
- KLKB1 is functionally linked, without direction, to [same complex, shared input] A2M, C1QBP, SERPING1.